Regulator: CBX1 (chromobox 1)
Species: Homo sapiens
Database: CollecTRI2
Regulator class: candidate transcription cofactor
Content: signed links from curated resources and from text mining of abstracts (ExTRI2); counts in brackets are statements of an increase or a decrease

Activated targets (6):
- AR (androgen receptor): ExTRI2; PMID 20308360
- KLK3 (kallikrein related peptidase 3): ExTRI2; PMID 20308360
- CD274 (CD274 molecule): ExTRI2; PMID 36310139
- HPGD (15-hydroxyprostaglandin dehydrogenase): ExTRI2; PMID 10022390
- E2F1 (E2F transcription factor 1): ExTRI2; PMID 26718407
- STAT1 (signal transducer and activator of transcription 1): ExTRI2; PMID 36310139

Repressed targets (11):
- IL1B (interleukin 1 beta): ExTRI2 (0 up, 3 down); PMID 18547825, 16476713, 31923551
- MAP7 (microtubule associated protein 7): ExTRI2; PMID 36310139
- MMP14 (matrix metallopeptidase 14): ExTRI2 (0 up, 2 down); PMID 25201136
- MMP2 (matrix metallopeptidase 2): ExTRI2 (0 up, 4 down); PMID 25201136
- MYOD1 (myogenic differentiation 1): ExTRI2; PMID 18599480
- NOS2 (nitric oxide synthase 2): ExTRI2; PMID 18547825
- NR1D1 (nuclear receptor subfamily 1 group D member 1): ExTRI2; PMID 33055157
- PTGES (prostaglandin E synthase): ExTRI2; PMID 18547825
- PTGS2 (prostaglandin-endoperoxide synthase 2): ExTRI2; PMID 18547825
- SIRT1 (sirtuin 1): ExTRI2 (0 up, 2 down); PMID 34102281
- TNF (tumor necrosis factor): ExTRI2; PMID 18547825

Targets with no sign in the literature, given a positive sign by the database's default rules (10):
- AFP (alpha fetoprotein): TFactS
- CD1A (CD1a molecule): ExTRI2; PMID 26755820
- CDC25A (cell division cycle 25A): ExTRI2; PMID 18590578
- CDK1 (cyclin dependent kinase 1): ExTRI2; PMID 18590578
- CDKN1A (cyclin dependent kinase inhibitor 1A): ExTRI2; PMID 23349393
- FOXP3 (forkhead box P3): IntAct; PMID 25750932
- RHOB (ras homolog family member B): ExTRI2; PMID 17706596
- SOX9 (SRY-box transcription factor 9): ExTRI2; PMID 23519980
- WNT5A (Wnt family member 5A): ExTRI2; PMID 28748258
- ZNF763 (zinc finger protein 763): ExTRI2; PMID 17038565
